Regulator: 5-[1-(2-hydroxyethyl)-3-pyridin-4-yl-4-pyrazolyl]-2,3-dihydroinden-1-one oxime
Type: chemical
Organism: Homo sapiens
Identifier: CHEBI:91434

Targets:
1. 5-[1-(2-hydroxyethyl)-3-pyridin-4-yl-4-pyrazolyl]-2,3-dihydroinden-1-one oxime (chemical) down-regulates the activity of BRAF by chemical inhibition. PMID 22037378